Kinetic measurements of one enzymatic reaction
Escherichia coli: UDP-N-acetylmuramate---L-alanine ligase (EC 6.3.2.8), murC (P17952). Source: Overexpression, purification, and characterization of UDP-N-acetylmuramyl:L-alanine ligase from Escherichia coli (PMID 8550531).
  - forward direction; activated by Ammonium sulfate; cofactor Mg2+; rate law Michaelis-Menten; recombinant; 37 °C; kcat/Km(3-Chloro-L-alanine) 6.41e+04 M^-1 s^-1, kcat 11.1 s^-1, Km(3-Chloro-L-alanine) 0.000173 M, concentration(ATP) 0.002 M, concentration(Ammonium sulfate) 0.025 M, concentration(unknown compound) 0.0027 mg/ml, concentration(3-Chloro-L-alanine) 0.0001 to 0.002 M, concentration(UDP-N-acetylmuramate) 0.0006 M, concentration(Mg2+) 0.02 M, Vmax 0.000207 mol s^-1 g^-1

Reaction: ATP + UDP-N-acetylmuramate + 3-Chloro-L-alanine <-> ADP + Phosphate + UDP-N-acetylmuramoyl-L-3-chloro-L-alanine (SABIO-RK)